Curated chemical-gene interactions, Comparative Toxicogenomics Database
Organism: Mus musculus

The compound results in increased expression of mRNA:
- Il13, Il2, Il4, Il5, Il6 (PMID 9328138)

Interactions in context:
- dioscin inhibits the reaction [[Ovalbumin co-treated with the compound] results in increased expression of ACTA2 protein] (PMID 35481609)
- [Ovalbumin co-treated with the compound] results in increased expression of ACTA2 protein (PMID 35481609)
- dioscin inhibits the reaction [[Ovalbumin co-treated with the compound] results in increased phosphorylation of AKT1 protein] (PMID 35481609)
- [Ovalbumin co-treated with the compound] results in increased phosphorylation of AKT1 protein (PMID 35481609)
- [the compound co-treated with Magnesium Hydroxide] promotes the reaction [N-t-butyl-n'-tetradecyl-3-tetradecylaminopropionamidine results in increased expression of and results in increased secretion of CASP1 protein modified form] (PMID 22075093)
- nonylphenol promotes the reaction [[OVAL protein co-treated with the compound] results in increased expression of and results in increased cleavage of CASP1 protein] (PMID 38176579)
- nonylphenol promotes the reaction [[OVAL protein co-treated with the compound] results in increased expression of CASP1 mRNA] (PMID 38176579)
- [OVAL protein co-treated with the compound] results in increased expression of and results in increased cleavage of CASP1 protein (PMID 38176579)
- [OVAL protein co-treated with the compound] results in increased expression of CASP1 mRNA (PMID 38176579)
- nonylphenol promotes the reaction [[Ovalbumin co-treated with the compound] results in increased expression of CRLF2 mRNA] (PMID 36029577)
- nonylphenol promotes the reaction [[Ovalbumin co-treated with the compound] results in increased expression of CRLF2 protein] (PMID 36029577)
- [Ovalbumin co-treated with the compound] results in increased expression of CRLF2 mRNA (PMID 36029577)
- [Ovalbumin co-treated with the compound] results in increased expression of CRLF2 protein (PMID 36029577)
- [the compound co-treated with Ovalbumin] affects the expression of EGFR mRNA (PMID 36855022)
- cang er zi wan affects the reaction [[the compound co-treated with Ovalbumin] affects the expression of EGFR mRNA] (PMID 36855022)
- nonylphenol promotes the reaction [[Ovalbumin co-treated with the compound] results in increased expression of GATA3 mRNA] (PMID 36029577)
- [Ovalbumin co-treated with the compound] results in increased expression of GATA3 mRNA (PMID 36029577)
- nonylphenol promotes the reaction [[OVAL protein co-treated with the compound] results in increased expression of and results in increased cleavage of GSDMD mRNA] (PMID 38176579)
- nonylphenol promotes the reaction [[OVAL protein co-treated with the compound] results in increased expression of and results in increased cleavage of GSDMD protein] (PMID 38176579)
- [OVAL protein co-treated with the compound] results in increased expression of and results in increased cleavage of GSDMD protein (PMID 38176579)
- [OVAL protein co-treated with the compound] results in increased expression of GSDMD mRNA (PMID 38176579)
- [the compound co-treated with Ovalbumin] affects the expression of IL13 protein (PMID 36855022)
- cang er zi wan affects the reaction [[the compound co-treated with Ovalbumin] affects the expression of IL13 protein] (PMID 36855022)
- Dexamethasone inhibits the reaction [[Ovalbumin co-treated with the compound] results in increased expression of IL13 protein] (PMID 35481609)
- dioscin inhibits the reaction [[Ovalbumin co-treated with the compound] results in increased expression of IL13 protein] (PMID 35481609)
- [Ovalbumin co-treated with the compound] results in increased expression of IL13 protein (PMID 35481609, 36029577)
- nonylphenol promotes the reaction [[OVAL protein co-treated with the compound] results in increased expression of IL18 mRNA] (PMID 38176579)
- nonylphenol promotes the reaction [[OVAL protein co-treated with the compound] results in increased secretion of IL18 protein] (PMID 38176579)
- [OVAL protein co-treated with the compound] results in increased expression of IL18 mRNA (PMID 38176579)
- [OVAL protein co-treated with the compound] results in increased secretion of IL18 protein (PMID 38176579)
- [[the compound co-treated with Magnesium Hydroxide] co-treated with N-t-butyl-n'-tetradecyl-3-tetradecylaminopropionamidine] results in increased secretion of IL1B protein (PMID 22075093)
- IL1R1 protein affects the reaction [[Lipopolysaccharides co-treated with [the compound co-treated with Magnesium Hydroxide]] results in increased cleavage of and results in increased secretion of IL1B protein] (PMID 18604214)
- [Lipopolysaccharides co-treated with [the compound co-treated with Magnesium Hydroxide]] results in increased cleavage of and results in increased secretion of IL1B protein (PMID 18604214)
- NLRP3 protein affects the reaction [[Lipopolysaccharides co-treated with [the compound co-treated with Magnesium Hydroxide]] results in increased cleavage of and results in increased secretion of IL1B protein] (PMID 18604214)
- nonylphenol promotes the reaction [[OVAL protein co-treated with the compound] results in increased expression of IL1B mRNA] (PMID 38176579)
- nonylphenol promotes the reaction [[OVAL protein co-treated with the compound] results in increased secretion of IL1B protein] (PMID 38176579)
- [OVAL protein co-treated with the compound] results in increased expression of IL1B mRNA (PMID 38176579)
- [OVAL protein co-treated with the compound] results in increased secretion of IL1B protein (PMID 38176579)
- PYCARD protein affects the reaction [[Lipopolysaccharides co-treated with [the compound co-treated with Magnesium Hydroxide]] results in increased cleavage of and results in increased secretion of IL1B protein] (PMID 18604214)
- [the compound co-treated with Magnesium Hydroxide] results in increased secretion of IL2 protein (PMID 22075093)
- N-t-butyl-n'-tetradecyl-3-tetradecylaminopropionamidine promotes the reaction [[the compound co-treated with Magnesium Hydroxide] results in increased secretion of IL2 protein] (PMID 22075093)
- TLR4 protein affects the reaction [N-t-butyl-n'-tetradecyl-3-tetradecylaminopropionamidine promotes the reaction [[the compound co-treated with Magnesium Hydroxide] results in increased secretion of IL2 protein]] (PMID 22075093)
- [the compound co-treated with Ovalbumin] affects the expression of IL4 protein (PMID 36855022)
- cang er zi wan affects the reaction [[the compound co-treated with Ovalbumin] affects the expression of IL4 protein] (PMID 36855022)
- Dexamethasone inhibits the reaction [[Ovalbumin co-treated with the compound] results in increased expression of IL4 protein] (PMID 35481609)
- dioscin inhibits the reaction [[Ovalbumin co-treated with the compound] results in increased expression of IL4 protein] (PMID 35481609)
- nonylphenol promotes the reaction [[Ovalbumin co-treated with the compound] results in increased expression of IL4 protein] (PMID 36029577)
- [Ovalbumin co-treated with the compound] results in increased expression of IL4 protein (PMID 35481609, 36029577)
- [the compound co-treated with Ovalbumin] affects the expression of IL5 protein (PMID 36855022)
- cang er zi wan affects the reaction [[the compound co-treated with Ovalbumin] affects the expression of IL5 protein] (PMID 36855022)
- Dexamethasone inhibits the reaction [[Ovalbumin co-treated with the compound] results in increased expression of IL5 protein] (PMID 35481609)
- dioscin inhibits the reaction [[Ovalbumin co-treated with the compound] results in increased expression of IL5 protein] (PMID 35481609)
- nonylphenol promotes the reaction [[Ovalbumin co-treated with the compound] results in increased expression of IL5 protein] (PMID 36029577)
- [Ovalbumin co-treated with the compound] results in increased expression of IL5 protein (PMID 35481609, 36029577)
- nonylphenol promotes the reaction [[OVAL protein co-treated with the compound] results in increased expression of IL6 mRNA] (PMID 38176579)
- nonylphenol promotes the reaction [[OVAL protein co-treated with the compound] results in increased secretion of IL6 protein] (PMID 38176579)
- [OVAL protein co-treated with the compound] results in increased expression of IL6 mRNA (PMID 38176579)
- [OVAL protein co-treated with the compound] results in increased secretion of IL6 protein (PMID 38176579)
- nonylphenol promotes the reaction [[Ovalbumin co-treated with the compound] results in increased expression of IL7R mRNA] (PMID 36029577)
- nonylphenol promotes the reaction [[Ovalbumin co-treated with the compound] results in increased expression of IL7R protein] (PMID 36029577)
- [Ovalbumin co-treated with the compound] results in increased expression of IL7R mRNA (PMID 36029577)
- [Ovalbumin co-treated with the compound] results in increased expression of IL7R protein (PMID 36029577)
- nonylphenol promotes the reaction [[Ovalbumin co-treated with the compound] results in increased phosphorylation of JAK1 protein] (PMID 36029577)
- [Ovalbumin co-treated with the compound] results in increased phosphorylation of JAK1 protein (PMID 36029577)
- nonylphenol promotes the reaction [[Ovalbumin co-treated with the compound] results in increased phosphorylation of JAK2 protein] (PMID 36029577)
- [Ovalbumin co-treated with the compound] results in increased phosphorylation of JAK2 protein (PMID 36029577)
- [the compound co-treated with Ovalbumin] affects the expression of MAPK3 mRNA (PMID 36855022)
- cang er zi wan affects the reaction [[the compound co-treated with Ovalbumin] affects the expression of MAPK3 mRNA] (PMID 36855022)
- dioscin inhibits the reaction [[Ovalbumin co-treated with the compound] results in increased expression of MUC5AC mRNA] (PMID 35481609)
- [Ovalbumin co-treated with the compound] results in increased expression of MUC5AC mRNA (PMID 35481609)
- nonylphenol promotes the reaction [[OVAL protein co-treated with the compound] results in increased expression of NLRP3 protein] (PMID 38176579)
- nonylphenol results in increased expression of [[OVAL protein co-treated with the compound] results in increased expression of NLRP3 mRNA] (PMID 38176579)
- [OVAL protein co-treated with the compound] results in increased expression of NLRP3 protein (PMID 38176579)
- nonylphenol promotes the reaction [[OVAL protein co-treated with the compound] results in increased expression of PYCARD mRNA] (PMID 38176579)
- nonylphenol promotes the reaction [[OVAL protein co-treated with the compound] results in increased expression of TNF mRNA] (PMID 38176579)
- nonylphenol promotes the reaction [[OVAL protein co-treated with the compound] results in increased phosphorylation of RELA protein] (PMID 38176579)
- nonylphenol promotes the reaction [[OVAL protein co-treated with the compound] results in increased secretion of TNF protein] (PMID 38176579)
- [OVAL protein co-treated with the compound] results in increased expression of PYCARD mRNA (PMID 38176579)
- [OVAL protein co-treated with the compound] results in increased expression of PYCARD protein (PMID 38176579)
- [OVAL protein co-treated with the compound] results in increased expression of TNF mRNA (PMID 38176579)
- [OVAL protein co-treated with the compound] results in increased phosphorylation of RELA protein (PMID 38176579)
- [OVAL protein co-treated with the compound] results in increased secretion of TNF protein (PMID 38176579)
- [the compound co-treated with Ovalbumin] affects the expression of PTGS2 mRNA (PMID 36855022)
- cang er zi wan affects the reaction [[the compound co-treated with Ovalbumin] affects the expression of PTGS2 mRNA] (PMID 36855022)
- nonylphenol promotes the reaction [[Ovalbumin co-treated with the compound] results in increased phosphorylation of STAT3 protein] (PMID 36029577)
- [Ovalbumin co-treated with the compound] results in increased phosphorylation of STAT3 protein (PMID 36029577)
- dioscin inhibits the reaction [[Ovalbumin co-treated with the compound] results in increased expression of TGFB1 protein] (PMID 35481609)
- [Ovalbumin co-treated with the compound] results in increased expression of TGFB1 protein (PMID 35481609)
- TLR4 protein affects the susceptibility to [the compound co-treated with Magnesium Hydroxide] (PMID 22075093)
- TLR4 protein affects the susceptibility to [[the compound co-treated with Magnesium Hydroxide] co-treated with N-t-butyl-n'-tetradecyl-3-tetradecylaminopropionamidine] (PMID 22075093)
- Dexamethasone inhibits the reaction [[Ovalbumin co-treated with the compound] results in increased expression of TNF protein] (PMID 35481609)
- dioscin inhibits the reaction [[Ovalbumin co-treated with the compound] results in increased expression of TNF protein] (PMID 35481609)
- [Ovalbumin co-treated with the compound] results in increased expression of TNF protein (PMID 35481609)
- nonylphenol promotes the reaction [[Ovalbumin co-treated with the compound] results in increased expression of TNFRSF4 mRNA] (PMID 36029577)
- [Ovalbumin co-treated with the compound] results in increased expression of TNFRSF4 mRNA (PMID 36029577)
- nonylphenol promotes the reaction [[Ovalbumin co-treated with the compound] results in increased expression of TNFSF4 mRNA] (PMID 36029577)
- [Ovalbumin co-treated with the compound] results in increased expression of TNFSF4 mRNA (PMID 36029577)
- nonylphenol promotes the reaction [[Ovalbumin co-treated with the compound] results in increased expression of TSLP protein] (PMID 36029577)
- [Ovalbumin co-treated with the compound] results in increased expression of TSLP mRNA (PMID 36029577)
- [Ovalbumin co-treated with the compound] results in increased expression of TSLP protein (PMID 36029577)

Effects on cell and tissue processes:
- the compound results in increased behavioral fear response (PMID 27908630)
- dioscin inhibits the reaction [[Ovalbumin co-treated with the compound] results in increased cell population proliferation], in Bronchioles, Goblet Cells (PMID 35481609)
- [Ovalbumin co-treated with the compound] results in increased cell population proliferation, in Bronchioles, Goblet Cells (PMID 35481609)
- dioscin inhibits the reaction [[[Ovalbumin co-treated with the compound] results in increased collagen fibril organization] which results in increased abundance of Hydroxyproline], in Lung (PMID 35481609)
- [Ovalbumin co-treated with the compound] results in increased collagen fibril organization, in Lung (PMID 35481609)
- [[Ovalbumin co-treated with the compound] results in increased collagen fibril organization] which results in increased abundance of Hydroxyproline, in Lung (PMID 35481609)
- Dexamethasone inhibits the reaction [[Ovalbumin co-treated with the compound] results in increased leukocyte migration involved in inflammatory response], in Lung (PMID 35481609)
- dioscin inhibits the reaction [[Ovalbumin co-treated with the compound] results in increased leukocyte migration involved in inflammatory response], in Lung (PMID 35481609)
- [Ovalbumin co-treated with the compound] results in increased leukocyte migration involved in inflammatory response, in Lung (PMID 35481609)
- nonylphenol promotes the reaction [[OVAL protein co-treated with the compound] results in increased mast cell migration], in Nasal Mucosa (PMID 38176579)
- [OVAL protein co-treated with the compound] results in increased mast cell migration, in Nasal Mucosa (PMID 38176579)
- [Ovalbumin co-treated with the compound] results in increased mucus secretion, in Lung (PMID 35481609)
- nonylphenol promotes the reaction [[Ovalbumin co-treated with the compound] results in increased positive regulation of eosinophil extravasation], in Nasal Mucosa (PMID 36029577)
- nonylphenol promotes the reaction [[OVAL protein co-treated with the compound] results in increased positive regulation of eosinophil extravasation], in Nasal Mucosa (PMID 38176579)
- [Ovalbumin co-treated with the compound] results in increased positive regulation of eosinophil extravasation, in Nasal Mucosa (PMID 36029577)
- [OVAL protein co-treated with the compound] results in increased positive regulation of eosinophil extravasation, in Nasal Mucosa (PMID 38176579)
- the compound results in increased positive regulation of microglial cell activation, in Prosencephalon (PMID 27908630)
- nonylphenol promotes the reaction [[OVAL protein co-treated with the compound] results in increased positive regulation of pyroptosis], in Nasal Mucosa (PMID 38176579)
- [OVAL protein co-treated with the compound] results in increased positive regulation of pyroptosis, in Nasal Mucosa (PMID 38176579)
- the compound results in increased xenobiotic transport across blood-brain barrier, in Blood-Brain Barrier (PMID 27908630)
- [the compound results in increased xenobiotic transport across blood-brain barrier] which results in increased abundance of Aluminum, in Cerebral Cortex (PMID 27908630)

Compound: Aluminum Hydroxide (MeSH D000536)
